EME2: pathway-derived functional interactions
Reactome functional interaction network. Organism: Homo sapiens.

- EME2 is functionally linked, without direction, to [same complex] MUS81.